Organism: Homo sapiens
Source: HGNC, mainclass

Members (3):
CDC42BPA, CDC42BPB, CDC42BPG

Category: CDC42 binding protein kinase family